Type: synthetic organic, approved drug

Targets:
enhancer of zeste 1 polycomb repressive complex 2 subunit [EZH1] (inhibitor, inhibition; pIC50 7.7; human; PMID 34503063)
enhancer of zeste 2 polycomb repressive complex 2 subunit [EZH2] (inhibitor, inhibition; pIC50 8.4; human)
enhancer of zeste 2 polycomb repressive complex 2 subunit [EZH2] (inhibitor, inhibition; pIC50 8.2; human)
enhancer of zeste 2 polycomb repressive complex 2 subunit [EZH2] (inhibitor, inhibition; pIC50 9.1; human; PMID 34503063)

Ligand: zeprumetostat